Pathway: fatty acid biosynthesis
Organism: Symbiobacterium thermophilum (strain DSM 24528 / JCM 14929 / IAM 14863 / T)

Class: Lipid metabolism

Member: Beta-ketoacyl-[acyl-carrier-protein] synthase III, gene fabH (STH1448), UniProt Q67PG0, EC 2.3.1.180
  malonyl-[ACP] + acetyl-CoA + H(+) = 3-oxobutanoyl-[ACP] + CO2 + CoA [RHEA:12080]
  Location: Cytoplasm
  Evidence for the pathway: by sequence model
